procollagen-proline 3-dioxygenase
Rhea reaction RHEA:22872

Enzyme classification: EC 1.14.11.7, procollagen-proline 3-dioxygenase
Equation: L-prolyl-[collagen] + 2-oxoglutarate + O2 = trans-3-hydroxy-L-prolyl-[collagen] + succinate + CO2
Participants:
- L-prolyl-[collagen]: GENERIC:11676; reactive part L-proline residue (CHEBI:50342)
- 2-oxoglutarate [2-oxoglutarate(2−)]: CHEBI:16810; formula C5H4O5, charge -2; SMILES O=C([O-])CCC(=O)C(=O)[O-]
- O2 [dioxygen]: CHEBI:15379; formula O2, charge 0; SMILES O=O
- trans-3-hydroxy-L-prolyl-[collagen]: GENERIC:11678; reactive part trans-3-hydroxy-L-proline residue (CHEBI:85428)
- succinate [succinate(2−)]: CHEBI:30031; formula C4H4O4, charge -2; SMILES O=C([O-])CCC(=O)[O-]
- CO2 [carbon dioxide]: CHEBI:16526; formula CO2, charge 0; SMILES O=C=O
Reaction SMILES (left to right): *C(=O)[C@@H]1CCCN1*.O=C([O-])CCC(=O)C(=O)[O-].O=O>>*C(=O)[C@@H]1[C@@H](O)CCN1*.O=C([O-])CCC(=O)[O-].O=C=O
Status: approved, chemically balanced.
Gene Ontology function: GO:0019797 procollagen-proline 3-dioxygenase activity
Cross-references: MetaCyc PROCOLLAGEN-PROLINE-3-DIOXYGENASE-RXN; KEGG R03218

Enzymes curated in Swiss-Prot (10 proteins, 4 organisms):
- Gallus gallus (Chicken): P3H2, Prolyl 3-hydroxylase 2 (Q6JHU7; by similarity); P3H1, Prolyl 3-hydroxylase 1 (Q6JHU8; physiological direction left-to-right; experimental; PMID:15044469)
- Homo sapiens (Human): P3H1, Prolyl 3-hydroxylase 1 (Q32P28; physiological direction left-to-right; experimental; PMID:39245686); P3H2, Prolyl 3-hydroxylase 2 (Q8IVL5; experimental; PMID:18487197); P3H3, Prolyl 3-hydroxylase 3 (Q8IVL6; by similarity)
- Mus musculus (Mouse): P3h1, Prolyl 3-hydroxylase 1 (Q3V1T4; physiological direction left-to-right; by similarity); P3h3, Prolyl 3-hydroxylase 3 (Q8CG70; by similarity); P3h2, Prolyl 3-hydroxylase 2 (Q8CG71; curator inference; PMID:25645914)
- Rattus norvegicus (Rat): P3h2, Prolyl 3-hydroxylase 2 (Q4KLM6; curator inference; PMID:21757687); P3h1, Prolyl 3-hydroxylase 1 (Q9R1J8; physiological direction left-to-right; by similarity)

Literature: PMID:18487197, PMID:15044469, PMID:204218, PMID:191255
